Transferred to 1.14.15.39
EC 1.14.13.106
Class: Oxidoreductases > Acting on paired donors, with incorporation or reduction of molecular oxygen > With NADH or NADPH as one donor, and incorporation of one atom of oxygen into the other donor

[Reactions in KEGG]
  (+)-epi-Isozizaene + 4 Reduced [2Fe-2S] ferredoxin + 4 H+ + 2 Oxygen <=> Albaflavenone + 4 Oxidized [2Fe-2S] ferredoxin + 3 H2O (R10072)
  (+)-epi-Isozizaene + 2 Reduced [2Fe-2S] ferredoxin + 2 H+ + Oxygen <=> (5S)-Albaflavenol + 2 Oxidized [2Fe-2S] ferredoxin + H2O (R08851)
  (5S)-Albaflavenol + 2 Reduced [2Fe-2S] ferredoxin + 2 H+ + Oxygen <=> Albaflavenone + 2 Oxidized [2Fe-2S] ferredoxin + 2 H2O (R08852)
  (+)-epi-Isozizaene + 2 Reduced [2Fe-2S] ferredoxin + 2 H+ + Oxygen <=> (5R)-Albaflavenol + 2 Oxidized [2Fe-2S] ferredoxin + H2O (R08853)
  (5R)-Albaflavenol + 2 Reduced [2Fe-2S] ferredoxin + 2 H+ + Oxygen <=> Albaflavenone + 2 Oxidized [2Fe-2S] ferredoxin + 2 H2O (R08854)

[Comment]
  Transferred entry: epi-isozizaene 5-monooxygenase, now classified as EC 1.14.15.39, epi-isozizaene 5-monooxygenase.

[History]
  EC 1.14.13.106 created 2008, deleted 2021
